avobenzone
Homo sapiens, Comparative Toxicogenomics Database, MeSH C049935

Avobenzone results in increased expression of mRNA:
- AASS, ABHD3, ACAT2, ACLY, ACSS2, ADAMTS1, ADGRE5, AFAP1, AKR1C1, AKR1C2, AKR1C3, ALDH6A1, ANG, ANTXR1, APOBEC3C, ARAF, ARID3B, ASPH, ATP6V0D2, BCAR3, C8orf88, CALHM6, CALR, CCBE1, CCDC167, CCDC71, CCN1, CCNG2, CDK19, XTBD1, CDKN2D, CEP104, CES1, CITED4, CLIP2, CLK3, CMTM7, CNPY3, CNST, CREBRF, CREG2, CYP1A1, CYP4F11, DBP, DCBLD2, DDX54, DDX59, DENND5B, DHCR7, DKK1, DKK3, DNAJB9, DOK7, DUSP10, DUSP4, EBP, ECHDC3, EGFR, EIF2AK4, ELP1, EMP3, ERI1, ETV4, F2R, FAM217B, FAM3C, FANCI, FASN, FBN2, FBXL20, FBXO32, FDFT1, FDPS, FGD6, FOXK1, FZD2, GABARAPL1, GASK1B, GCAT, GCHFR, GLUL, GNE, GPNMB, GTF3C2, HABP4, HCAR3, HEG1, HMGCR, HMGCS1, HP1BP3, HSD17B14, ICAM3, IDI1, IGFBP7, IKBIP, IL33, INF2, ING1, INSIG1, IRS2, ITPKB, JMY, JRK, KDELR3, KLF16, KLHL24, KMT2D, KRTAP19-1, KYAT1, L3MBTL1, LACTB, LDLR, LIMA1, LINC00324, LIX1L, LNX1, LPCAT4, LPIN1, LSS, LUC7L, LY9, LYNX1, MAGED2, MAGEE1, MCM4, MCM5, MDM2, METTL21A, MIB1, MICA, MICALL2, MICB, MND1, MORF4L1, MRPL39, MSANTD3, MT1E, MT1F, MT1G, MT1H, MT1HL1, MT1X, MT2A, MVD, MYO3B, N4BP2L1, NHLRC2, NIPAL3, NOCT, NOMO3 (PMID 31016361)
- NPAS2, NQO1, NR1D2, NUB1, OBSL1, OSTM1, OTUD1, PAPSS2, PARD3, PCOLCE2, PCSK9, PDCD5, PDE5A, PDIA4, PDK1, PDP2, PDXDC1, PET100, PEX13, PFDN4, PHTF2, PI4K2A, PIDD1, PIK3C2A, PIK3IP1, PLAU, PLEKHG3, PNISR, PPARA, PPARG, PPFIBP1, PPM1K, PPP1R18, PRMT2, PSG6, PTAFR, PTPDC1, QPRT, RAB11FIP4, RAC2, RAD18, RANBP1, RBL2, RBM5, RNASE4, RNF6, RRAGD, RSAD2, RSBN1L, SAMD4A, SCARA3, SCD, SCML1, SDF2L1, SEC24D, SLC12A6, SLC17A5, SLC25A37, SLC2A12, SLC2A3, SLC2A8, SLC33A1, SLC5A3, SLC6A6, SMTN, SNRNP27, SOCS3, SOX9, SPARC, SPINK6, SQLE, SQSTM1, STK17A, STK32C, SUGCT, TAF13, TBC1D2, TENT5C, TFPI2, TGFBR2, THEMIS2, TM9SF1, TMEM97, TNFSF9, TOP3B, TSC22D3, TSPAN1, TTBK2, TTC7B, TTC9C, TUBGCP3, TXNRD1, TXNRD2, UQCC1, USP12, WDHD1, XDH, ZBTB10, ZBTB44, ZNF569, ZNF618, ZNF670 (PMID 31016361)
- IFI27, IFI27L2 (PMID 29981360)

Avobenzone results in decreased expression of mRNA:
- AADACL2, AATBC, ABCA11P, ABCA12, ADGRE2, AIF1L, ANK2, ANKRD36B, AOPEP, ARHGAP26, ARHGAP5-AS1, ASNS, ASPHD2, ASS1, ATP10B, BAMBI, BBS12, BCDIN3D, BCL6B, BRD3OS, C11orf71, C6orf120, C8orf48, CALML5, CAMK1D, CBS, CCDC125, CCDC18, CCNA1, CDKN2B, CEBPA, CENPBD1P, CENPE, CFAP70, CHAC1, CHAC2, CHML, CLDN19, CLHC1, CMKLR2, COX19, COXFA4L2, CUTALP, CYP1B1, CYP4F12, DECR2, DGAT2, DHRS9, DICER1-AS1, DNAJC30, DSC1, DSG1, ECM2, EID2, ENTPD1-AS1, EP300-AS1, EPHA4, EPHX3, EPM2AIP1, FAM120AOS, FAM185A, FAM241A, FAM43A, FIBIN, FILIP1L, FLG, FLG2, FOS, FOXP2, FRY, FUT3, GDAP1, GEN1, GGACT, GJB6, GSPT2, HARBI1, HCG4, HENMT1, HES5, HOMEZ, HS3ST6, ID1, ID4, IDNK, IFIT3, IFT70B, IGFL1, IL18R1, IMPA2, IPO5P1, IRX3, JPX, JRKL, KCNJ5, KCTD11, KLF10, KLHL9, KRCC1, KRT1, KRTAP8-1, LAMP3, LCMT2, LINC00900, LINC01094, LINC01116, LINC01560, LINC02064, LINC02493, LMLN, LORICRIN, LRRC8D, LYPD6B, MAB21L3, MAFB, MAML3, MBLAC2, MFAP3L, MIR210HG, MMP3, MOCS3, MSTO1, MUC15, NBR2, NCOA5, NEDD4, NIPSNAP3B, NKPD1, NNT-AS1, NPEPL1, NRAV, NWD2, P2RX7, P2RY1, PAPPA2, PCK2, PCLO, PGBD4, PHACTR3, PHEX, PIGM, PLIN2, PLPP6, POLR1HASP, POLR2J2, PPP1R3C, PRKG1, PRMT6, PRMT8, PRSS23 (PMID 31016361)
- PSAT1, PSKH1, RAET1E, RANBP6, RASGRP1, RASSF10, RBM45, RGS5, RPS6KA6, RPTN, RUNDC1, S100P, SAMD13, SAMD9, SAMD9L, SCAND3, SEMA6D, SEPHS2, SFT2D3, SH3BGR, SLC16A9, SMIM5, SNHG22, SOCS4, ST20-AS1, STC2, STX19, SULT1E1, SUOX, SYBU, SYNC, TGM1, THORLNC, TIMM23B, TMEM139, TMEM185B, TMEM250, TMEM67, TRAM1L1, TRIM25, TRIM69, TSEN2, TSPYL5, TTN-AS1, UNC5B-AS1, WARS2-AS1, WDR5B, WFDC21P, WNT9A, XAF1, XK, ZBED3, ZDHHC21, ZFP69, ZFP69B, ZNF10, ZNF107, ZNF112, ZNF117, ZNF232, ZNF260, ZNF268, ZNF300P1, ZNF311, ZNF347, ZNF37A, ZNF407-AS1, ZNF415, ZNF416, ZNF501, ZNF518B, ZNF554, ZNF573, ZNF585B, ZNF587B, ZNF605, ZNF606, ZNF610, ZNF623, ZNF658, ZNF681, ZNF70, ZNF765, ZNF813, ZNF818P, ZNF844, ZNF879, ZSCAN16, ZSCAN26, ZSCAN29 (PMID 31016361)
- BTBD7 (PMID 29981360)

Avobenzone results in increased phosphorylation of protein:
- GSK3B, MAPK1, MAPK3, RPS6, RPS6KB1 (PMID 29981360)

Avobenzone binds to protein:
- AR, NR3C1 (PMID 28115641)

Avobenzone results in increased expression of protein:
- CXCL8, VEGFA (PMID 25617811)

Avobenzone results in decreased expression of protein:
- PCNA (PMID 29981360)

Interactions in context:
- avobenzone promotes the reaction [[Dexamethasone co-treated with 1-Methyl-3-isobutylxanthine co-treated with INS protein] results in increased expression of ADIPOQ mRNA] (PMID 31016361)
- avobenzone promotes the reaction [[Dexamethasone co-treated with 1-Methyl-3-isobutylxanthine co-treated with INS protein] results in increased secretion of ADIPOQ protein] (PMID 31016361)
- avobenzone promotes the reaction [[Glucose co-treated with Dexamethasone co-treated with 1-Methyl-3-isobutylxanthine co-treated with INS1 protein] results in increased expression of ADIPOQ mRNA] (PMID 32407875)
- avobenzone promotes the reaction [[Glucose co-treated with Dexamethasone co-treated with 1-Methyl-3-isobutylxanthine co-treated with INS1 protein] results in increased expression of ADIPOQ protein] (PMID 32407875)
- T 0070907 affects the reaction [avobenzone promotes the reaction [[Dexamethasone co-treated with 1-Methyl-3-isobutylxanthine co-treated with INS protein] results in increased secretion of ADIPOQ protein]] (PMID 31016361)
- avobenzone binds to and results in decreased activity of AR protein (PMID 15537743)
- avobenzone inhibits the reaction [IFI27 mRNA results in increased expression of BTBD7 mRNA] (PMID 29981360)
- IFI27 mRNA inhibits the reaction [avobenzone results in decreased expression of BTBD7 mRNA] (PMID 29981360)
- avobenzone binds to and results in increased activity of ESR1 protein (PMID 15537743)
- avobenzone promotes the reaction [[Dexamethasone co-treated with 1-Methyl-3-isobutylxanthine co-treated with INS protein] results in increased expression of FABP4 mRNA] (PMID 31016361)
- avobenzone promotes the reaction [[Glucose co-treated with Dexamethasone co-treated with 1-Methyl-3-isobutylxanthine co-treated with INS1 protein] results in increased expression of FABP4 mRNA] (PMID 32407875)
- avobenzone inhibits the reaction [GSTP1 protein results in increased metabolism of 1-chloro-2,4-dinitrobenzene-glutathione conjugate] (PMID 23769903)
- [avobenzone co-treated with Dexamethasone co-treated with 1-Methyl-3-isobutylxanthine co-treated with INS protein] results in increased expression of PPARA mRNA (PMID 31016361)
- avobenzone promotes the reaction [[Dexamethasone co-treated with 1-Methyl-3-isobutylxanthine co-treated with INS protein] results in decreased expression of TNFRSF11B mRNA] (PMID 31016361)
- avobenzone promotes the reaction [[Dexamethasone co-treated with 1-Methyl-3-isobutylxanthine co-treated with INS protein] results in decreased secretion of TNFRSF11B protein] (PMID 31016361)
- avobenzone promotes the reaction [[Dexamethasone co-treated with 1-Methyl-3-isobutylxanthine co-treated with INS protein] results in increased expression of PPARG mRNA] (PMID 31016361)
- avobenzone promotes the reaction [[Glucose co-treated with Dexamethasone co-treated with 1-Methyl-3-isobutylxanthine co-treated with INS1 protein] results in increased expression of PPARG mRNA] (PMID 32407875)

Effects on cell and tissue processes:
- avobenzone results in increased activation of protein kinase B activity, in Trophoblasts, Cell Line, Transformed (PMID 29981360)
- [2-methylresorcinol co-treated with avobenzone] results in decreased androgen receptor signaling pathway, in Cell Line, Tumor (PMID 28115641)
- avobenzone results in decreased androgen receptor signaling pathway, in Cell Line, Tumor (PMID 28115641)
- [2-methylresorcinol co-treated with Butylated Hydroxyanisole co-treated with avobenzone] results in increased glucocorticoid receptor signaling pathway, in Cell Line, Tumor (PMID 28115641)
- avobenzone results in increased glucocorticoid receptor signaling pathway, in Cell Line, Tumor (PMID 28115641)
- avobenzone promotes the reaction [[Dexamethasone co-treated with 1-Methyl-3-isobutylxanthine co-treated with INS protein] results in increased lipid droplet formation], in Bone Marrow, Mesenchymal Stem Cells, Cells, Cultured (PMID 31016361)
- avobenzone promotes the reaction [[Glucose co-treated with Dexamethasone co-treated with 1-Methyl-3-isobutylxanthine co-treated with INS1 protein] results in increased lipid droplet formation], in Bone Marrow, Mesenchymal Stem Cells, Cells, Cultured (PMID 32407875)
- 2-(4-morpholinyl)-8-phenyl-4H-1-benzopyran-4-one inhibits the reaction [avobenzone results in increased negative regulation of cell population proliferation], in Trophoblasts, Cell Line, Transformed (PMID 29981360)
- avobenzone results in increased negative regulation of cell population proliferation, in Trophoblasts, Cell Line, Transformed (PMID 29981360)
- U 0126 inhibits the reaction [avobenzone results in increased negative regulation of cell population proliferation], in Trophoblasts, Cell Line, Transformed (PMID 29981360)
- avobenzone results in increased positive regulation of apoptotic process, in Trophoblasts, Cell Line, Transformed (PMID 29981360)
- avobenzone results in increased positive regulation of cytosolic calcium ion concentration, in Trophoblasts, Cell Line, Transformed (PMID 29981360)
- avobenzone results in increased positive regulation of mitochondrial calcium ion concentration, in Trophoblasts, Cell Line, Transformed (PMID 29981360)
- avobenzone results in increased positive regulation of mitochondrial depolarization, in Trophoblasts, Cell Line, Transformed (PMID 29981360)
